Candidate Homo sapiens genes, from OCR of the figure and alias matching: TLR10, TLR8, TLR9, TLR1, TLR7, TLR4, TLR5, TLR3, TLR2, TLR6

Caption: Application of anti-TLR for the analysis of molecular mechanisms of TLR. Expressed TLRs are transported from ER to plasma membrane or endolysosome (1 and 2). In endolysosome, nucleic acid-sensing TLRs are cleaved and the N-terminal fragment binds to the C-terminal fragment (3). After the modification, TLR recognize ligand and signaling pathway is activated (5). TLRs on cell surface recognize ligand and activates signaling pathway. Some of them are internalized by the recognition of ligand or spontaneous trafficking (4). For the analysis of these molecular behaviors of TLR, monoclonal anti-TLR is well exploited. Amount and expression pattern among cell types are analyzed by flowcytometry. Subcellular distribution is observed by immunofluorescence microscopy. Alternatively, flowcytometry following the immunostaining with or without detergent is able to discriminate the distribution between cell surface and intracellular particle. Proteolytic cleavage and binding of nucleic acid-sensing TLR are detected by immunoprecipitation and immunoblotting. In addition to these application for detection, several antibodies have inhibitory effect on the response of TLRs. Words in black frames, blue frames, and orange frames are the name of organelle, the molecular behavior of TLR, and the application of anti-TLR, respectively
Paper: New application of anti-TLR monoclonal antibodies: detection, inhibition and protection. Ryutaro Fukui, et al. Inflamm Regen. 2018;38:11. PMC6029368, F2
Pathway figure: Application of anti-TLR for the analysis of molecular mechanisms of TLR
